SynGO synapse annotation of USP6
GO-CAM causal activity model. Organism: Homo sapiens.
Rationale: Figure 5: overexpression of deubiquitinating enzyme USP6 (construct described in Fig. 1c) in mouse cortex and hippocampus increased abundance levels for NMDAR subunits (GRIN1/2A/2B) and PSD95 (DLG4) but not AMPARs (GRIA1/2) nor synaptophysin. Figure 5d: overexpressed USP6 is present in synaptosomal and PSD biochemical fractions prepared from mouse cortex. Figure 6: USP6 interacts with NMDA receptors as demonstrated by coimmunoprecipitations in mouse brain lysates. Figure 7: USP6 attenuates NMDA receptor ubiquitination and enhances NMDA receptor stabilization. Finally, authors summarise with a cartoon in Figure 9.. Experimental description: M&M: "CAM-USP6 and Nestin-USP6 transgenic mice were produced by Cyagen Biosciences. Briefly, the sequence of the CamK2a promoter (1,294 bp) or the Nestin promoter and the coding sequence of USP6 (NM_004505.2) with a C-terminal HA tag were inserted into a PiggyBac vector to generate a pPB[Exp]-Promoter>hUSP6/HA construct." note that this NCBI GenBank accession is the human protein sequence
Gene products: USP6

Annotated activities:
1. activity of USP6 [PMID 31841517]
   occurs in: postsynaptic density, intracellular component (part of glutamatergic synapse (part of hippocampal formation)) [PMID 31841517]